Source: MetaCyc pathway diagram

Processes:
1. GGPP + H2O => (13E)-8α-hydroxylabd-13-en-15-yl diphosphate
   catalysed by: copal-8-ol diphosphate synthase
2. (13E)-8α-hydroxylabd-13-en-15-yl diphosphate => 13-epi manoyl oxide + diphosphate
3. A(H2) + (13E)-8α-hydroxylabd-13-en-15-yl diphosphate + H2O => labd-13-en-8α-,15 diol + diphosphate + A
4. (13E)-8α-hydroxylabd-13-en-15-yl diphosphate => manoyl oxide + diphosphate

This is the pathway labdane-type diterpenes biosynthesis

Identifier: PWY-6645
